CDC25C: innate immunity interactions
Curated in InnateDB. Organism: Homo sapiens.

PIN1 physically associates with CDC25C (physical association). pull down, epithelial cell, cervical cancer cell line, PMID 10037602